QseB regulon
Escherichia coli K-12 MG1655, RegulonDB 14.5

QseB, "quorum-sensing E. coli regulator B", is the response regulator component of the QseB-QseC two-component system, which is one component of the quorum-sensing regulatory cascade involved in the regulation of biofilm formation , motility and flagella genes by activating transcription of flhDC, an operon that encodes the master regulator of these genes .QseB also regulates replication initiation by regulating DnaA expression . This protein also may have an undetermined role in metal metabolism, because qseBC deletion mutants show hypersensitivity to several toxic cations . QseB forms complexes with the chaperone DnaK and with the cell division protein FtsZ . QseB and QseC of enterohemorrhagic E. coli (EHEC) and of E.

Encoded by: qseB
Also called: YgiX; QseB; QseB response regulator
Active forms: Phosphorylated DNA-binding transcriptional activator QseB
Regulator type: transcription factor
Targets: 14 genes (12 activated, 1 repressed, 1 both)
Site symmetry: inverted-repeat
Sequences: binding site in capitals, flanks in lower case

Regulated transcription units and genes:
- feaR (promoter feaRp1, sigma70): feaR, DNA-binding transcriptional activator FeaR
    activator when Phosphorylated, site caaatcgtgaCAATAACCGCTTAtgtctctatg at -49.0 from the transcription start; weak evidence (automated inference based on similarity to consensus sequences; gene expression analysis). PMID 29038253
- feaR (promoter feaRp2, sigma70): feaR, DNA-binding transcriptional activator FeaR
    repressor when Phosphorylated, site acaaatgcaaCAATAAAAATACAtttcacagag at -3.0 from the transcription start; weak evidence (automated inference based on similarity to consensus sequences; gene expression analysis). PMID 29038253
- fimAICDFGH (promoter fimAp, sigma70): fimA, type 1 fimbriae major subunit; fimR2, small regulatory RNA FimR2; fimI, putative fimbrial protein FimI; fimC, type 1 fimbriae periplasmic chaperone; fimD, type I fimbriae usher protein; fimF, type 1 fimbriae minor subunit FimF; fimG, type 1 fimbriae minor subunit FimG; fimH, type 1 fimbriae D-mannose specific adhesin
    activator when Phosphorylated; weak evidence (gene expression analysis). PMID 31075206
- dnaA: dnaA, chromosomal replication initiator protein DnaA
    repressor when Phosphorylated, site ggccggattgTAATAATTGTACACtccggagtca at -493.5 from the first gene; strong evidence (a person inferred or reviewed a computer inference of sequence function based on similarity to a consensus sequence.; site mutation; gene expression analysis). PMID 33359126
    repressor when Phosphorylated, site ggatatccgcCGAAAAATGAAACGAtggacaccga at -547.0 from the first gene; strong evidence (a person inferred or reviewed a computer inference of sequence function based on similarity to a consensus sequence.; site mutation; gene expression analysis). PMID 33359126
    repressor when Phosphorylated, site acctaaacttGAATAAATTCAATGgctttattgg at -579.5 from the first gene; strong evidence (a person inferred or reviewed a computer inference of sequence function based on similarity to a consensus sequence.; site mutation; gene expression analysis). PMID 33359126
- flhDC (promoter flhDp, sigma70): flhD, DNA-binding transcriptional dual regulator FlhD; flhC, DNA-binding transcriptional dual regulator FlhC
    activator when Phosphorylated; weak evidence (gene expression analysis). PMID 11929534
- qseBC (promoter qseBp2): qseB, DNA-binding transcriptional activator QseB; qseC, sensor histidine kinase QseC
    activator when Phosphorylated, site ggagcggtaaCAATTACGGATTTactttgcgga at -462.0 from the transcription start; strong evidence (binding of purified proteins; gene expression analysis). PMID 16194231, 16135237
    activator when Phosphorylated, site ttaagggaaaAAAATAAAATTTAgtgctgtaca at 6.0 from the transcription start; strong evidence (binding of purified proteins; gene expression analysis). PMID 16194231, 16135237
